D-lactate dehydrogenase (dld, b2133, UniProt P06149); also called Respiratory D-lactate dehydrogenase

Organism: Escherichia coli K-12 MG1655
EC: 1.1.5.12
Location: Cell membrane; Peripheral membrane protein; Cytoplasmic side
General function: Involved in flavin adenine dinucleotide binding
Specific function: First component of the membrane-bound D-lactate oxidase, which is believed to play an important role in the energization of the active transport of a variety of sugars and amino acids

Reactions:
D-Lactic acid + NAD => Pyruvic acid + NADH (PMID 22102590)
D-Lactic acid + 2 Hydrogen ion + an ubiquinol => Pyruvic acid + ubiquinone
an electron-transfer-related quinone + D-Lactic acid => an electron-transfer-related quinol + Pyruvic acid

Pathways:
Microbial metabolism in diverse environments (ec01120); Pyruvate metabolism (ec00620)

Metabolites:
D-Lactic acid; Hydrogen ion; L-Lactic acid; NAD; NADH; Pyruvic acid; Ubiquinol-6; Ubiquinol-8; Ubiquinone-6; Ubiquinone-8

Gene Ontology:
Function: adenyl nucleotide binding; binding; catalytic activity; D-lactate dehydrogenase activity; FAD or FADH2 binding; lactate dehydrogenase activity; NAD or NADH binding; nucleoside binding; nucleotide binding; oxidoreductase activity; oxidoreductase activity, acting on CH-OH group of donors; purine nucleoside binding
Process: carboxylic acid metabolic process; cellular metabolic process; establishment of localization; lactate metabolic process; metabolic process; monocarboxylic acid metabolic process; organic acid metabolic process; oxidation reduction; oxoacid metabolic process; transmembrane transport; transport

References:
PMID 9278503, PMID 6386470, PMID 10944213, PMID 16738553, PMID 3882663